V/A-type H+/Na+-transporting ATPase subunit E
KEGG ortholog K02121
Symbol: ATPVE, ntpE, atpE

## Pathways
- Oxidative phosphorylation (map00190)
- Metabolic pathways (map01100)

## Modules
- V/A-type ATPase, prokaryotes (M00159)

## Cross-references
- COG: COG1390
- TC: 3.A.2.2 3.A.2.3

## References
- Takase K et al. Sequencing and characterization of the ntp gene cluster for vacuolar-type Na(+)-translocating ATPase of Enterococcus hirae. J Biol Chem 269:11037-44 (1994) PMID:8157629
